Regulated operon: sspB
Species: Bacillus subtilis 168
Database: DBTBS 4.1

Genes
Genes Synonyms Direction Genome position Function COG ID
sspB
- 1050031..1050234

sspA-BAC  

Operon evidence: Northern blotting (0.35 kb transcript)
Reference: Connors MJ, et al. (1986)

Promoters

Binding factor Regulation Location Absolute position Binding seq.(cis-element) Experimental evidence
SigG Promoter -40:+7 1050344..1050390 CTCCGCATGATTTTCCGGCCATTTTAACATAATACGTAGTAACAAGC Fajardo-Cavazos P, et al. (1991): PE, promoter mutations, RG
Nicholson WL, et al. (1989): PE RO
SpoVT Positive ND ND ND Bagyan I, et al. (1996): DB

Terminator

Terminator sequence Absolute position Position from stop codon Free energy [kcal/mol] Downstream of
CTATAGAGGGCGCGGTTTCCGCGCTCTCTTTATTTTGTCACCC
     >>>>>>>>>>   <<<<<<<<<<
1049988..1050010
21..43
-20.2
sspB
